Reaction: Halide + (R)-2-Hydroxyacid = an (S)-2-haloacid + H2O
Not balanced or not checked.
Compounds:
- Halide (MNXM727919; seedM:cpd11684), *, charge 0, SMILES [*]
- (R)-2-Hydroxyacid (MNXM729444; seedM:cpd12118), C2H2O3*, charge -1, SMILES [*][C@@H](O)C(=O)[O-]
- an (S)-2-haloacid (MNXM96149; chebi:137405), C2HO2*2, charge -1, SMILES [*]C([*])C(=O)[O-]
- H2O (WATER; mnx:WATER), H2O, charge 0, SMILES [H]O[H]

The same reaction in each source database:
- ModelSEED: H2O + (S)-2-Haloacid = H+ + Halide + (R)-2-Hydroxyacid

Names: (S)-2-haloacid halidohydrolase; R03830; 2-haloacid dehalogenase (configuration-inverting); (S)-2-haloacid dehalogenase
EC numbers: 3.8.1.10 (2-haloacid dehalogenase (configuration-inverting)); 3.8.1.2 ((S)-2-haloacid dehalogenase)
Source identifiers: ModelSEED rxn06500
MetaNetX MNXR151825
